Equation: 3,4-dihydroxy-5-(all-trans-hexaprenyl)benzoate + S-adenosyl-L-methionine = 4-hydroxy-3-methoxy-5-(all-trans-hexaprenyl)benzoate + S-adenosyl-L-homocysteine + H(+)
Participants:
- 3,4-dihydroxy-5-(all-trans-hexaprenyl)benzoate [3-hexaprenyl-4,5-dihydroxybenzoate]: CHEBI:58373; formula C37H53O4, charge -1; SMILES CC(C)=CCC/C(C)=C/CC/C(C)=C/CC/C(C)=C/CC/C(C)=C/CC/C(C)=C/Cc1cc(C(=O)[O-])cc(O)c1O
- S-adenosyl-L-methionine [S-adenosyl-L-methionine zwitterion]: CHEBI:59789; formula C15H23N6O5S, charge 1; SMILES C[S+](CC[C@H]([NH3+])C(=O)[O-])C[C@H]1O[C@@H](n2cnc3c(N)ncnc32)[C@H](O)[C@@H]1O
- 4-hydroxy-3-methoxy-5-(all-trans-hexaprenyl)benzoate [3-hexaprenyl-4-hydroxy-5-methoxybenzoate]: CHEBI:57916; formula C38H55O4, charge -1; SMILES COc1cc(C(=O)[O-])cc(C/C=C(\C)CC/C=C(\C)CC/C=C(\C)CC/C=C(\C)CC/C=C(\C)CCC=C(C)C)c1O
- S-adenosyl-L-homocysteine [S-adenosyl-L-homocysteine zwitterion]: CHEBI:57856; formula C14H20N6O5S, charge 0; SMILES Nc1ncnc2c1ncn2[C@@H]1O[C@H](CSCC[C@H]([NH3+])C(=O)[O-])[C@@H](O)[C@H]1O
- H(+) [hydron]: CHEBI:15378; formula H, charge 1; SMILES [H+]
Reaction SMILES (left to right): CC(C)=CCC/C(C)=C/CC/C(C)=C/CC/C(C)=C/CC/C(C)=C/CC/C(C)=C/CC1=CC(C(=O)[O-])=CC(O)=C1O.C[S+](CC[C@H]([NH3+])C(=O)[O-])C[C@H]1O[C@@H](N2C=NC3=C2N=CN=C3N)[C@H](O)[C@@H]1O>>COC1=CC(C(=O)[O-])=CC(C/C=C(\C)CC/C=C(\C)CC/C=C(\C)CC/C=C(\C)CC/C=C(\C)CCC=C(C)C)=C1O.NC1=NC=NC2=C1N=CN2[C@@H]1O[C@H](CSCC[C@H]([NH3+])C(=O)[O-])[C@@H](O)[C@H]1O.[H+]
Status: approved, chemically balanced.
Specific form of: a 3,4-dihydroxy-5-(all-trans-polyprenyl)benzoate + S-adenosyl-L-methionine = a 4-hydroxy-3-methoxy-5-(all-trans-polyprenyl)benzoate + S-adenosyl-L-homocysteine + H(+) (RHEA:44452)

Enzymes curated in Swiss-Prot (1 proteins, 1 organisms):
- Saccharomyces cerevisiae (strain ATCC 204508 / S288c) (Baker's yeast): COQ3 (P27680; experimental; PMID:10419476)

Literature: PMID:1885593, PMID:24470391, PMID:10419476

Enzyme classification: EC 2.1.1.114, polyprenyldihydroxybenzoate methyltransferase
Gene Ontology function: GO:0010420 polyprenyldihydroxybenzoate methyltransferase activity
Cross-references: MetaCyc RXN-20172; KEGG R04711
Rhea entry RHEA:14121.
